# Simplexoside
KEGG compound C10885

[Properties]
- Formula: C26H30O11
- Exact mass: 518.1788
- Mol weight: 518.51

[Classification]
- Phytochemical compounds > Phenylpropanoids > Lignans > Lignan glycosides

[Cross-references]
- CAS: 74061-78-2
- PubChem: 13068
- ChEBI: 9149
- KNApSAcK: C00002628
- J-GLOBAL: J2.781.946J
